Msh6: innate immunity interactions
Curated in InnateDB. Organism: Mus musculus.

Eed physically associates with Msh6 (physical association). coimmunoprecipitation, stem cell, embryo, PMID 24457600